Mtx2 (MGI:MGI:1859652)
GO-CAM causal activity model. Organism: Mus musculus.

Annotated activities:
- Mtx2 has no recorded molecular function [no data found: GO_REF:0000015]
Other statements:
- Mtx2 (located in mitochondrion (part of brain)) [high throughput direct assay: PMID 14651853]
- Mtx2 (located in mitochondrion (part of heart)) [high throughput direct assay: PMID 14651853]
- Mtx2 (located in mitochondrion (part of liver)) [high throughput direct assay: PMID 14651853]
- Mtx2 (located in mitochondrion (part of metanephros)) [high throughput direct assay: PMID 14651853]
- Mtx2 (located in mitochondrion) [high throughput direct assay: PMID 18614015]